A compound

## Properties
Formula: C20H30O3
Exact mass: 318.2195
Mol weight: 318.45

## Reactions
this compound + H2O <=> Leukotriene B4 (R03057, EC 3.3.2.6)
5(S)-HPETE <=> this compound + H2O (R03058, EC 1.13.11.34)
this compound + Glutathione <=> Leukotriene C4 (R03059, EC 4.4.1.20)
Arachidonate + Oxygen <=> this compound + H2O (R08527, EC 1.13.11.34)

## Pathways
Arachidonic acid metabolism (map00590)
Metabolic pathways (map01100)
Serotonergic synapse (map04726)
Eicosanoids (map07034)

## Classification
Compounds with biological roles > Lipids > Eicosanoids > Leukotrienes
Lipids > FA  Fatty acyls > FA01 Fatty Acids and Conjugates > FA0107 Epoxy fatty acids
Lipids > FA  Fatty acyls > FA03 Eicosanoids > FA0302 Leukotrienes

The compound described above: Leukotriene A4
KEGG compound C00909
Also called: LTA4; (7E,9E,11Z,14Z)-(5S,6S)-5,6-Epoxyeicosa-7,9,11,14-tetraenoic acid; (7E,9E,11Z,14Z)-(5S,6S)-5,6-Epoxyeicosa-7,9,11,14-tetraenoate; (7E,9E,11Z,14Z)-(5S,6S)-5,6-Epoxyicosa-7,9,11,14-tetraenoate; (5S,6S,7E,9E,11Z,14Z)-5,6-Epoxyicosa-7,9,11,14-tetraenoate

## Cross-references
CAS: 72059-45-1
PubChem: 4164
ChEBI: 15651
LIPIDMAPS: LMFA03020023
PDB-CCD: DJ3[PDBj]
J-GLOBAL: J138.393K
